KIF17 (Homo sapiens): relations recorded in Comparative Toxicogenomics Database

KIF17 is affected by Aflatoxin B2 alpha [PMID 30157460]; Arsenic [PMID 32525701]; BKM120 [PMID 36139627]; N-Nitrosopyrrolidine [PMID 32234424]; O-methyleugenol [PMID 32234424]; acrylamide [PMID 32763439]; aflatoxin B1 [PMID 27153756, 32234424]; amiodarone [PMID 19774075]; aristolochic acid A [PMID 33212167]; benzo[a]pyrene [PMID 20064835, 27901495, 30157460, 32234424]; bisphenol A [PMID 31601247]; cyclosporin A [PMID 25562108]; ethylparaben [PMID 37690743]; fulvestrant [PMID 31601247]; perfluorooctane-1-sulfonic acid [PMID 27153767]; sotorasib [PMID 36139627]; tebuconazole [PMID 30458266]; trametinib [PMID 36139627]; urethane [PMID 28818685]; valproic acid [PMID 29154799].